3-Hydroxycyclohexanone
KEGG compound C03228

## Properties
* Formula: C6H10O2
* Exact mass: 114.0681
* Mol weight: 114.1424

## Reactions
* 3-Hydroxycyclohexanone + Acceptor <=> Cyclohexane-1,3-dione + Reduced acceptor (R03212, EC 1.1.99.26)

## Cross-references
* PubChem: 6100
* ChEBI: 17611
* NIKKAJI: J99.904K
